# The Membrane Attack Complex/Perforin (MACPF) Family (TC 1.C.39)

Transporter Classification Database family. Class 1: Channels/Pores; subclass 1.C: Pore-Forming Toxins (Proteins and Peptides). Superfamily: MACPF Superfamily. 84 transport systems.

1.C.39.1.1  Uncharacterized MACPF homologue of 1153 aas
Example: UP of Dictyostelium fasciculatum (Slime mold)
Substrates: molecule
Protein: F4Q2I8 - Putative uncharacterized protein - Dictyostelium fasciculatum (strain SH3) (Slime mold)

1.C.39.1.2  Uncharacterized protein of 1277 aas
Example: UP of Polysphondylium pallidum (Cellular slime mold)
Protein: D3BRC4 - Uncharacterized protein - Polysphondylium pallidum (Cellular slime mold)

1.C.39.1.3  Uncharacterized protein of 1216 aas
Example: UP of Acytostelium subglobosum
Protein: XP_012751077 - XP_012751077.1 hypothetical protein SAMD00019534_092090 - Acytostelium subglobosum LB1

1.C.39.1.4  Uncharacterized protein of 1151 aas
Example: UP of Polysphondylium pallidum
Protein: D3BH09 - Uncharacterized protein - Polysphondylium pallidum (Cellular slime mold) - 1 TMS

1.C.39.2.1  Perforin 1 precursor; targets viruses, bacteria and cancer cells (McCormack et al. 2013). It is produced by cytotoxic T lymphocytes and natural killer cells and has been expressed, purified and studied in insect cells (Naneh et al. 2015).
Example: Perforin of Rattus norvegicus [Animals]
Substrates: molecule
Protein: Prf1 (P35763) - Perforin-1 - Rattus norvegicus (Rat) - Cytoplasmic granule lumen / Multi-pass membrane protein
PMIDs: 2809217
Pfam: PF00168, PF01823

1.C.39.2.2  Uncharacterized protein of 429 aas
Example: UP of Astyanax mexicanus (Blind cave fish) (Astyanax fasciatus mexicanus)
Protein: W5KMN2 - Uncharacterized protein - Astyanax mexicanus (Blind cave fish)

1.C.39.2.3  Performin 1-like protein of 545 aas, Prf1
Example: Prf1 of Xenopus tropicalis (Western clawed frog) (Silurana tropicalis)
Substrates: molecule
Protein: LOC100489175 (F6VAP3) - Uncharacterized protein - Xenopus tropicalis (Western clawed frog)

1.C.39.2.4  Uncharacterized protein of 481 aas
Example: UP of Latimeria chalumnae (West Indian ocean coelacanth)
Protein: H2ZTI8 - Uncharacterized protein - Latimeria chalumnae (West Indian ocean coelacanth) - 1 TMS

1.C.39.2.5  Performin 1, Pfn1, of 587 aa
Example: Pfn1 of Carassius auratus langsdorfii (Japanese silver crucian carp)
Substrates: molecule
Protein: D5MU81 - Perforin 1 - Carassius auratus langsdorfii (Japanese silver crucian carp) - 1 TMS

1.C.39.2.6  MACPF domain-containing protein (342aas)
Example: MACPF proteins of Tetrahymena thermophila (Q23MJ4) [Oligohymenophorea (Ciliates)]
Substrates: molecule
Protein: TTHERM_01047030 (Q23MJ4) - MAC/Perforin domain containing protein - Tetrahymena thermophila (strain SB210) - 1 TMS

1.C.39.2.7  Duplicated MACPF protein (681aas) The first half resembles 1.C.39.6.2 more than the second half.
Example: MACPF protein of Tetrahymena thermophila (Q23I78) [Ciliates]
Substrates: molecule
Protein: TTHERM_01380980 (Q23I78) - MAC/Perforin domain containing protein - Tetrahymena thermophila (strain SB210) - 1 TMS

1.C.39.2.8  Perforin 1, PRF1 of 555 aas. Plays a key role in secretory granule-dependent cell death and in defense against virus-infected and neoplastic cells. Plays an important role in killing other cells that are recognized as non-self by the immune system, e.g. in transplant rejection or some forms of autoimmune disease. Can insert into the membrane of target cells in its calcium-bound form, oligomerize and form large pores (Law et al. 2010). Promotes cytolysis and apoptosis of target cells by facilitating the uptake of cytotoxic granzymes. Perforin gene mutations contribute to hereditary cancer predisposition (Chaudhry et al. 2016). After perforin is secreted by CD8+ cytotoxic T-lymphocytes (CTLs) and disrupts the membranes of extracellular vesicles (EVs), adenosine is released from the EVs and acts as an immunosuppressive metabolite by binding to the adenosine receptor on the CTL membrane. This mechanism provides a novel survival strategy using cancer cell-derived EVs (Tadokoro et al. 2020).
Example: Perforin of Homo sapiens
Substrates: molecule
Protein: PRF1 (P14222) - Perforin-1 - Homo sapiens (Human) - 1 TMS - Cytoplasmic granule lumen

1.C.39.2.9  Two component cytolysin, perivitellin-2, one subunit (P0C8G6) is a 67 KDa subunit, and the other (P0DQP0) is a 31 kDa (286 aas) subunit. The egg defensive protein, perivitellin-2, is thus a pore-forming two-subunit glycoprotein that affects both the nervous and digestive systems of mammals (Heras et al. 2008). It is a source of both structural and energetic molecules during embryonic development. The tachylectin subunit (31 kDa) binds target membranes while the MACPF subunit (67 kDa) disrupts lipid bilayers forming large pores altering the plasma membrance conductance (Dreon et al. 2013). The perivitellin-2 (PV2) from snails is an unusual neuro and enterotoxin comprising a pore-forming domain of the Membrane Attack Complex and Perforin Family (MACPF) linked to a lectin. Both domains have membrane binding capabilities. The apple snail Pomacea maculata PV2's (PmPV2's) interaction with lipid membranes was studied (Vázquez et al. 2025). PmPV2 toxicity decreased when cholesterol (Chol) was diminished from enterocyte cell membranes. Chol enhanced PmPV2 association with phosphatidylcholine membranes but did not induce pore formation. In contrast, using rat brain lipid models, rich in glycolipids, PmPV2 exhibited high affinity and induced vesicle permeabilization. Negative stain electron microscopy and atomic force microscopy confirmed the formation of pore-like structures in brain lipid vesicles. Thus, Chol is a necessary lipid component, but PmPV2-glycolipid interactions are potential activators critical to triggering PmPV2's pore-forming activity (Vázquez et al. 2025).
Example: 2-protein Cytotoxin of Pomacea canaliculata (Golden apple snail)
Substrates: molecule
Proteins: P0C8G6 - Perivitellin-2 67 kDa subunit - Pomacea canaliculata (Golden apple snail) - 1 TMS; P0DQP0 - Perivitellin-2 31 kDa subunit - Pomacea maculata (Giant applesnail) - 1 TMS - Secreted

1.C.39.3.1  Pore-forming, membrane attack, complement component 8, α-polypeptide precursor; C8α-MACPF (structure solved to 2.5 Å resolution; Hadders et al., 2007; Rosado et al., 2007). β-Hairpins in C8α and C9 play a direct role in MAC membrane penetration and pore formation (Weiland et al. 2014). The first TMS of complement component-9 inhibits its own self assembly (Spicer et al. 2018).
Example: C8α-MACPF of Homo sapiens (2QQH_A) (P07357) [Animals]
Substrates: molecule
Protein: C8A (P07357) - Complement component C8 alpha chain - Homo sapiens (Human) - Secreted / Multi-pass membrane protein
Structures: 2QOS, 2QQH, 2RD7, 3OJY, 6H03, 6H04
OMIM: 120950
PMIDs: 2820471, 7759071, 16710414, 15489334, 7440581, 10551839, 16335952, 19159218, 17872444, 18440555, 17692377, 7649542
Pfam: PF00057, PF01823, PF00090

1.C.39.3.2  Complement component 7
Example: Complement component 7 of Xenopus laevis (Q6INM0) [Animals]
Substrates: molecule
Protein: c7.S (Q6INM0) - MGC82368 protein - Xenopus laevis (African clawed frog) - 1 TMS
Pfam: PF00057, PF01823, PF00084, PF00090

1.C.39.3.3  Complement component C6 of 934 aas and 1 TMS; targets phagocytic and some non phagocytic cells (McCormack et al. 2013). Expressed constitutively in phagocytes and inducibly in parenchymal tissue-forming cells. It is a transmembrane protein of cytosolic vesicles, derived from multiple organelles that translocate to and fuse with bacterium-containing vesicles. Subsequently, perforin-2 polymerizes and forms large clusters of 100 Å pores in the bacterial surface with perforin-2 cleavage products present in the bacteria. Perforin-2 is also required for the bactericidal activity of reactive oxygen and nitrogen species as well as hydrolytic enzymes (McCormack et al. 2015). Perforin-2 exists in membrane-bound (P2a) and secretory (P2b) isoforms, both present in human macrophages. P2a promotes fusion of vesicles with lysosomes, and may therefore play important roles in immune defense (Xiong et al. 2017). Loss of MPEG1 causes increased susceptibility to microbial infection. MPEG1 expression is upregulated in response to proinflammatory signals such as tumor necrosis factor alpha (TNFα) and lipopolysaccharides (LPS). Furthermore, germline mutations in MPEG1 have been identified in connection with recurrent pulmonary mycobacterial infections. Structural studies on MPEG1 revealed that it can form oligomeric pre-pores and pores. The unusual domain arrangement within the MPEG1 architecture suggests a novel mechanism of pore formation that may have evolved to guard against unwanted lysis of host cells (Bayly-Jones et al. 2020).
Example: Complement component C of Homo sapiens [Animals]
Substrates: molecule
Protein: C6 (P13671) - Complement component C6 - Homo sapiens (Human) - 1 TMS - Secreted
Structures: 3T5O, 4A5W, 4E0S, 6H03, 6H04

1.C.39.3.4  MACPF protein, terminal complement component, TCC-like of 585 aas.
Example: TCC-like protein of Halocynthia roretzi (Sea squirt) (Cynthia roretzi) [Animals]
Substrates: molecule
Protein: B9X257 - Similar to terminal complement component - Halocynthia roretzi (Sea squirt) - 1 TMS

1.C.39.3.5  Complement protein C9; targets bacteria (McCormack et al. 2013). β-Hairpins in C8α and C9 play a direct role in MAC membrane penetration and pore formation (Weiland et al. 2014).
Example: C9 of Equus caballus [Animals]
Substrates: molecule
Protein: C9 (P48770) - Complement component C9 - Equus caballus (Horse) - 1 TMS - Secreted / Multi-pass membrane protein
PMIDs: 7541424
Pfam: PF00057, PF01823

1.C.39.3.6  Complement protein C9. β-Hairpins in C8α and C9 play a direct role in MAC membrane penetration and pore formation (Weiland et al. 2014).
Example: C9 of Fugu rubripes [Animals]
Substrates: molecule
Protein: c9 (P79755) - Complement component C9 - Takifugu rubripes (Japanese pufferfish) (Fugu rubripes) - 1 TMS - Secreted / Multi-pass membrane protein
PMIDs: 9373156
Pfam: PF00057, PF01823

1.C.39.4.1  Chain A, MACPF perforin-like protein, Plu-MACPF (structure solved to 2.0 Å resolution; Rosado et al., 2007).
Example: Plu-MACPF of Photorhabdus luminescens (2QP2_A) (Q7N6X0) [Proteobacteria]
Substrates: molecule
Protein: Q7N6X0 - Plu-MACPF - Photorhabdus luminescens subsp. laumondii - Secreted / Multi-pass membrane protein
Structures: 2QP2
PMIDs: 14528314
Pfam: PF01823

1.C.39.4.2  MACPF protein (453 aas)
Example: MACPF protein of Trichodesmium erythraeum (Q117U3) [Cyanobacteria]
Substrates: molecule
Protein: Q117U3 - Membrane attack complex component/perforin/complement C9 - Trichodesmium erythraeum (strain IMS101)

1.C.39.4.3  Hypothetical Protein (588 aas)
Example: HP of Marinomonas sp. MED121 (A3YG19) [γ-Proteobacteria]
Protein: A3YG19 - Putative uncharacterized protein - Marinomonas sp. MED121

1.C.39.4.4  Putative perforin of 409 aas
Example: Putative perforin of Halorubrum kocurii [Euryarchaea]
Substrates: molecule
Protein: M0PI51 - Putative perforin - Halorubrum kocurii JCM 14978

1.C.39.4.5  Uncharacterized protein of 684 aas
Example: UP of Selaginella moellendorffii [Plants]
Protein: D8RWR9 - Putative uncharacterized protein - Selaginella moellendorffii (Spikemoss)

1.C.39.4.6  Uncharacterized protein of 1085 aas. This protein is a fusion protein with an N-terminal MACPF domain (see TC subfamily # 1.C.39..4) and a C-terminal internalin-A domain (see TC# 8.A.43.1.12).
Example: UP of Acholeplasma palmae [Tenericutes]
Protein: U4KNM5 - Uncharacterized protein - Acholeplasma palmae - 1 TMS

1.C.39.4.7  Gram-negative insecticidal protein, GNIP1Aa of 536 aas and 0 TMSs/ Its structure has been determined to 2.5 Å resolution (PDB# 6FBM) (Zaitseva et al. 2019). It consists of two structurally distinct domains, a MACPF domain and a previously uncharacterized type of domain. GNIP1Aa is unique in being a prokaryotic MACPF member to have both its structure and function identified. It is specifically toxic to Diabrotica virgifera virgifera larvae upon feeding. The MACPF domain is probably important for oligomerization and transmembrane pore formation, while the accompanying domain may define the specificity of the target of toxicity. In GNIP1Aa the accompanying C-terminal domain has a unique fold composed of three pseudosymmetric subdomains with shared sequence similarity, a feature not obvious from the initial sequence examination. This domain is in a family named beta-tripod. Important regions in the beta-tripod domain, which may be involved in target recognition, have been identified (Zaitseva et al. 2019).
Example: GNIP1 of Chromobacterium piscinae
Substrates: molecule
Protein: AML23188.1 - Gram-negative insecticidal protein, partial - Chromobacterium piscinae

1.C.39.4.8  Uncharacterized phosphodiesterase of 771 aas and 0 TMSs. Only a segment of this protein is homologous to other members of family 1.C.39, and this segment is also distantly related to members of family 1.C.43.
Example: UP of Scytonema sp. NIES-4073
Protein: WP_096563850.1 - phosphodiesterase - Scytonema sp. NIES-4073

1.C.39.4.9  Phosphodiesterase/alkaline phosphatase D, PhoD, of 837 aas and 0 TMSs. Except for the protein with TC# 1.C.39.4.8, only a segment of this protein is homologous to other members of the MACPF family, Iit is also related to members of family 1.C.43.
Example: PhoD of Calothrix brevissima
Protein: WP_096642402.1 - hypothetical protein - Calothrix brevissima

1.C.39.5.1  MACPF homologue
Example: MACPF homologue of Branchiostoma floridae (C3YI39) [Fish (Lancelets; Branchiostomidae)]
Substrates: molecule
Protein: C3YI39 - Putative uncharacterized protein - Branchiostoma floridae (Florida lancelet) - 2 TMS
PMIDs: 18563158
Pfam: PF01823

1.C.39.5.2  MACPF homologue
Example: MACPF homologue of Nematostella vectensis (A7RF41) [Starlet Sea Anemone]
Substrates: molecule
Protein: A7RF41 - Predicted protein - Nematostella vectensis (Starlet sea anemone)
PMIDs: 17615350
Pfam: PF01823

1.C.39.5.3  MACPF homologue
Example: MACPF homologue of Branchiostoma floridae (C3Z435) [Fish (Lancelets; Branchiostomidae)]
Substrates: molecule
Protein: C3Z435 - Putative uncharacterized protein - Branchiostoma floridae (Florida lancelet) - 2 TMS
PMIDs: 18563158
Pfam: PF01823

1.C.39.5.4  Protein of 1305 aas with an N-terminal MACPF domain and C-terminal extracellular cystine-rich furin-like (Fu-sup), fucolectin (tocylectin; discoidin; FTP; a fucose-binding lectin) and cystine-rich scavenger receptor (SRCR; extracellular protein-protein interaction) domains (in this order, N- to C-terminus).
Example: MACPF protein of Branchiostoma floridae (Florida lancelet) (Amphioxus) [Animals]
Substrates: molecule
Protein: C3ZKF3 - Putative uncharacterized protein - Branchiostoma floridae (Florida lancelet)

1.C.39.5.5  Cholesterol-dependent cytolysin of 632 aas
Example: UP of Pseudomonas thivervalensis
Protein: WP_053182599 - WP_053182599.1 cholesterol-dependent cytolysin - Pseudomonas thivervalensis

1.C.39.6.1  Sporozoite protein with MAC/Perforin domain (Homologous to Erylysin B) of 810 aas. Interacts and breaches host cell membranes (Tavares et al. 2014). CDC/MACPF proteins contain a characteristic four-stranded beta-sheet that is flanked by two alpha-helical bundles, which unfold to form two transmembrane beta-hairpins. Apicomplexan parasites express CDC/MACPFs termed perforin-like proteins (PLPs). Wade and Tweten 2015 present insights into the assembly and regulation of the Apicomplexan CDC (ApiMACPF) molecular pore-forming mechanisms, necessary for osmotically driven rupture of the parasitophorous vacuole and host cell membrane, and cell traversal by these parasites.
Example: MACPF protein of Plasmodium knowlesi (B3L016) [Alveolata]
Substrates: molecule
Protein: B3L016 - Sporozoite protein with MAC/Perforin domain - Plasmodium knowlesi (strain H) - 2 TMS
PMIDs: 18843368
Pfam: PF01823

1.C.39.6.2  Perforin-like protein, PLP1, of 1150 aas (Tavares et al. 2014).
Example: PLP1 of Toxoplasma gondii [Alveolata]
Substrates: molecule
Protein: G3G7T5 - Perforin-like protein 1 - Toxoplasma gondii - 3 TMS

1.C.39.6.3  MACPF protein
Example: MACPF protein of Theileria parva (Q4MYP3) [Apicomplexa]
Substrates: molecule
Protein: Q4MYP3 - Putative uncharacterized protein - Theileria parva (East coast fever infection agent) - 1 TMS

1.C.39.6.4  MACPF domain-containing protein (420aas)
Example: MACPF protein of Babesia bovis (A7AT97) [Apicomplexa]
Substrates: molecule
Protein: A7AT97 - Mac/perforin domain containing protein - Babesia bovis

1.C.39.6.5  Perforin-like protein 4 of 654 aas and 1 N-terminal TMS.
Example: Perforin homolog of Plasmodium falciparum
Substrates: molecule
Protein: PLP4 (Q8IB29) - Perforin-like protein 4 - Plasmodium falciparum (isolate 3D7) - 1 TMS

1.C.39.6.6  Perforin-like protein 5 of 676 aas and 1 N-terminal TMS.
Example: Perforin 5 of Plasmodium falciparum
Substrates: molecule
Protein: VWP74460.1 - perforin-like protein 5 - Plasmodium falciparum 3D7 - 1 TMS

1.C.39.6.7  Perforin-like protein 1 of 842 aas and possibly 2 TMSs, one N-terminal and the second at residue 250. There are at least 3 perforin homologs in P. falciparum, Perforin 1, 2 and 3.
Example: Perforin 1 of Plasmodium falciparum
Protein: XP_001351401.1 - perforin-like protein 1 - Plasmodium falciparum 3D7 - 1 TMS

1.C.39.7.1  MAC/Perforin domain protein
Example: MACPF domain protein of Tetrahymena thermophila (Q23QV5) [Ciliates]
Substrates: molecule
Protein: TTHERM_00249780 (Q23QV5) - MAC/Perforin domain containing protein - Tetrahymena thermophila SB210 - 1 TMS
Pfam: PF01823

1.C.39.7.2  Uncharacterized protein of 1040 aas
Example: UP of Capsaspora owczarzaki [Ichthyosporea]
Protein: E9C763 - Uncharacterized protein - Capsaspora owczarzaki (strain ATCC 30864) - 3 TMS

1.C.39.7.3  The MAC/Perforin domain containing protein of 861 aas
Example: MACPF protein of Oxytricha trifallax
Substrates: molecule
Protein: J9IRM2 - MAC/Perforin domain containing protein - Oxytricha trifallax - 1 TMS

1.C.39.7.4  Apextrin of 853 aas
Example: Apextrin of Acropora millepora (Staghorn coral)
Substrates: molecule
Protein: A0T3F5 - Apextrin - Acropora millepora (Staghorn coral)

1.C.39.7.5  Putative uncharacterized phospholipase D endonuclease of 487 aas
Example: UP of Myxococcus fulvus
Protein: F8CHB6 - Phospholipase D endonuclease - Myxococcus fulvus (strain ATCC BAA-855 / HW-1)

1.C.39.8.1  MACPF-Hemopexin protein. The MACPF domain forms pores in the membrane while the hemopexin domain fuctions as a heme scavenging domain, protecting the cell against heme toxicity (Mehta and Reddy 2015).
Example: Hemopexin of Plesiocystis pacifica (A6G7F3) [Proteobacteria]
Substrates: ferroheme b
Protein: A6G7F3 - Hemopexin - Plesiocystis pacifica SIR-1
Pfam: PF00045, PF01823

1.C.39.8.2  The MACPF protein homologue with hemopexin-like C-terminal repeats
Example: MACPF protein of Beggiotoa sp. PS (A7BVI9) [Bacteria]
Substrates: molecule
Protein: A7BVI9 - Membrane attack complex component/perforin/complement C9 - Beggiatoa sp. PS
Pfam: PF00045, PF01823

1.C.39.8.3  Photopexin a/b-like protein of 347 aas.
Example: Photopexin of Photorhabdus temperat
Substrates: molecule
Protein: U7QRY9 - Photopexin a/b-like protein - Photorhabdus temperata J3

1.C.39.9.1  MACPF homologue
Example: MACPF homologue of Postia placenta (B8PKX3) [Fungi]
Substrates: molecule
Protein: B8PKX3 - Predicted protein - Postia placenta (strain ATCC 44394 / Madison 698-R) (Brown rot fungus) - 3 TMS
PMIDs: 19193860
Pfam: PF01823

1.C.39.9.2  Uncharacterized MACPF protein of 446 aas. The MACPF domain includes residues 120 - 320.
Example: UP of Emericella nidulans (Aspergillus nidulans)
Substrates: molecule
Protein: Q00785 - SpoC1-C1C protein - Emericella nidulans

1.C.39.9.3  Uncharacterized MACPF protein of 483 aas
Example: UP of Fusarium oxysporum f. sp. vasinfectum
Substrates: molecule
Protein: X0KYY8 - Uncharacterized protein - Fusarium oxysporum f. sp. vasinfectum 25433

1.C.39.9.4  Uncharacterized MACPF protein of 420 aas
Example: UP of Trichophyton verrucosum
Substrates: molecule
Protein: D4CZX7 - Uncharacterized protein - Trichophyton verrucosum (strain HKI 0517)

1.C.39.9.5  Uncharacterized protein of 461 aas
Example: UP of Ceriporiopsis subvermispora (White-rot fungus)
Substrates: molecule
Protein: M2QG19 - Uncharacterized protein - Ceriporiopsis subvermispora (strain B) (White-rot fungus)

1.C.39.10.1  Sea anemone toxin, AvTX-60A, of 498aas (Oshiro et al., 2004).
Example: AvTX-60A of Actineria villosa (Q76DT2) [Animals]
Substrates: molecule
Protein: Q76DT2 - DELTA-thalatoxin-Avl2a - Actineria villosa (Okinawan sea anemone) - Secreted
PMIDs: 15019483
Pfam: PF01823

1.C.39.10.2  MACPF-containing actinoporin of 488 aas, PsTX60B (Frazão et al. 2012).
Example: PsTX60B of Phyllodiscus semoni (Night anemone) [Animals]
Substrates: molecule
Protein: P58912 - DELTA-alicitoxin-Pse2b - Phyllodiscus semoni (Night anemone) - Secreted

1.C.39.10.3  Uncharacterized protein of 449 aas
Example: UP of Selaginella moellendorffii (Spikemoss)
Protein: D8QVS6 - Putative uncharacterized protein - Selaginella moellendorffii (Spikemoss) - 1 TMS

1.C.39.10.4  Uncharacterized protein of 474 aas
Example: UP of Nematostella vectensis (Starlet sea anemone)
Protein: A7RPB0 - Predicted protein - Nematostella vectensis (Starlet sea anemone)

1.C.39.11.1  MACPF protein (610aas)
Example: MACPF protein of Medicago truncatula (Q1SKW8) [Plants]
Substrates: molecule
Protein: Q1SKW8 - Membrane attack complex component/perforin/complement C9 - Medicago truncatula (Barrel medic)

1.C.39.11.2  MACPF protein (615aas)
Example: MACPF protein of Populus trichocarpa (B9GNC9) [Plants]
Substrates: molecule
Protein: B9GNC9 - Predicted protein - Populus trichocarpa (Western balsam poplar)

1.C.39.11.3  The constitutively activated cell death 1 protein (CAD1) of 561 aas (Morita-Yamamuro et al. 2005; Tsutsui et al. 2006).
Example: CAD1 of Arabidopsis thaliana [Plants]
Substrates: molecule
Protein: CAD1 (Q9C7N2) - MACPF domain-containing protein CAD1 - Arabidopsis thaliana (Mouse-ear cress)

1.C.39.11.4  The Necrotic Spotted Lesions 1 (NSL1) protein of 612 aas (Noutoshi et al. 2006).
Example: NSL1 of Arabidopsis thaliana [Plants]
Substrates: molecule
Protein: NSL1 (Q9SGN6) - MACPF domain-containing protein NSL1 - Arabidopsis thaliana (Mouse-ear cress)

1.C.39.12.1  MACPF protein (809aas)
Example: MACPF protein of Chlamydia muridarum (Q9PKN4) [Bacteria]
Substrates: molecule
Protein: TC_RS02150 (Q9PKN4) - MAC/perforin family protein - Chlamydia muridarum (strain MoPn / Nigg)

1.C.39.12.2  MACPF homologue (411aas)
Example: MACPF homologue of Chlamydophila pneumoniae (Q9Z908) [Bacteria]
Substrates: molecule
Protein: Q9Z908 - Putative uncharacterized protein - Chlamydia pneumoniae

1.C.39.12.3  MACPF protein, CT153 of 810 aas. Mediates interactions with host cell membranes and organelles, and plays a role in intracellular development (Taylor and Nelson 2014).
Example: CT153 protein of Chlamydia trachomatis [Chlamydiae]
Substrates: molecule
Protein: CT_153 (O84155) - Uncharacterized protein - Chlamydia trachomatis (strain D/UW-3/Cx)

1.C.39.12.4  MACPF domain protein of 834 aas
Example: MACPF protein of Chlamydia psittaci
Substrates: molecule
Protein: S7KGK9 - MAC/Perforin domain protein - Chlamydia psittaci 10_1398_11

1.C.39.13.1  Hypothetical protein (470aas)
Example: HP of Bacteroides thetaiotaomicron (Q8A335) [Bacteroidetes]
Protein: Q8A335 - Putative uncharacterized protein - Bacteroides thetaiotaomicron (strain ATCC 29148 / DSM 2079 / NCTC 10582 / E50 / VPI-5482)

1.C.39.13.2  MACPF-domain containing protein, BSAP-1, of 372 aas and 1 N-terminal TMS, secreted in extracellular vesicles. It contains a membrane attack complex/perforin (MACPF) domain that kills bacteria by pore formation, and mutations affecting key residues of this domain abrogated its activity (Chatzidaki-Livanis et al. 2014). Extracellular Vesicles can be relevant to Endocrinology in mammals (Das Gupta et al. 2021).
Example: BSAP1 of Bacteroides fragilis (Q64VU4) [Bacteroidetes]
Protein: Q64VU4 - Putative uncharacterized protein - Bacteroides fragilis (strain YCH46)

1.C.39.13.3  Hypothetical Protein (486 aas)
Example: HP of Bacteroides fragilis (Q64W10) [Bacteriodetes]
Protein: Q64W10 - Putative uncharacterized protein - Bacteroides fragilis (strain YCH46)

1.C.39.13.4  MACPF protein. The structure is known (Xu et al., 2010).
Example: MACPF protein of Bacteroides thetaiotaomicron (Q8A267) [Bacteria]
Substrates: molecule
Protein: Q8A267 - Putative uncharacterized protein - Bacteroides thetaiotaomicron (strain ATCC 29148 / DSM 2079 / NCTC 10582 / E50 / VPI-5482)
Structures: 3KK7

1.C.39.13.5  Uncharacterized protein
Example: UP of Paraprevotella xylaniphila [Bacteroidetes]
Protein: F3QYX7 - Uncharacterized protein - Paraprevotella xylaniphila YIT 11841 - 1 TMS

1.C.39.13.6  MAC/Perforin domain protein BSAP-4 of 506 aas and 1 N-terminal TMS.
Example: BSAP-4 of Bacteroides fragilis
Protein: PJY88540.1 - MAC/Perforin domain protein BSAP-4 - Bacteroides fragilis - 1 TMS

1.C.39.13.7  MACPF domain-containing protein, BASP2, of 508 aas (Roelofs et al. 2016).
Example: BASP2 of Bacteroides uniformis
Protein: I9TZE3 - MACPF domain-containing protein - Bacteroides uniformis CL03T12C37 - 1 TMS

1.C.39.13.8  MACPF domain-containing protein, BSAP3, of 485 aas and one N-terminal TMS (McEneany et al. 2018).
Example: BSAP3 of Bacteroides dorei
Protein: I9FUB9 - MACPF domain-containing protein - Bacteroides dorei CL03T12C01 - 1 TMS

1.C.39.14.1  Macrophage-expressed gene 1 protein, Mpeg1, or perforin-2, PFN2, of 716 aas and one C-terminal TMS. Pore formation has been demonstrated in target bacteria (McCormack et al. 2013). PFN2 undergoes a pre-pore to pore transition upon acidification (Jiao et al. 2021). Rawat and Jakubzick 2023 showed that channeling of antigens to CD8+ T cells is facilitated by perforin-2. It translcates the antigens to the cytosol in cross-presenting dendritic cells. A hexadecameric perforin-2 pore forms in phagosome membranes to fåcilitat transport of antigens to the cytosol (Rawat and Jakubzick 2023). Cytosolic antigens use classical MHC-I pathway molecules for cross presentation (ubiquitination, proteasome degradation, and TAP transport into the endoplasmic reticulum).
Example: Mpeg1 of Homo sapiens [Animals]
Substrates: molecule
Protein: MPEG1 (Q2M385) - Macrophage-expressed gene 1 protein - Homo sapiens (Human) - 1 TMS - Membrane / Single-pass type I membrane protein
Structures: 6U23, 6U2J, 6U2K, 6U2L, 6U2W

1.C.39.14.2  MACPF domain protein, Mpeg of 742 aas. This protein is found in late endosomes. Its MACPF domain exhibits anti-bacterial activity against Gram - and Gram + bacteria. It's synthesis is stimulated following infection with Vibrio alginolyticus (He et al. 2011).
Example: Mpeg of Crassostrea gigas (Pacific oyster) (Crassostrea angulata) [Animals]
Substrates: molecule
Protein: F8RU73 - Macrophage expressed protein - Crassostrea gigas (Pacific oyster) - 1 TMS

1.C.39.14.3  Mpeg1 of 728 aas. Contains a cytolytic MACPF domain. Expressed in up to 8x increase in hematocytes and epipodia samples after exposure to heat killed Vibrio anguilarum (Kemp and Coyne 2011).
Example: Mpeg1 of Haliotis midae (perlemoen abalone) [Animals]
Substrates: molecule
Protein: G9D9U4 - Macrophage expressed protein - Haliotis midae (perlemoen abalone) - 1 TMS

1.C.39.14.4  Mpeg1 of 718 aas (Benard et al. 2014).
Example: Mpeg1 of Danio rerio (Zebrafish) (Brachydanio rerio) [Animals]
Substrates: molecule
Protein: mpeg1.1 (Q7SXE0) - Macrophage expressed 1 - Danio rerio (Zebrafish) - 1 TMS

1.C.39.14.5  Macrophage-expressed protein 1, Mpeg1, of 784 aas and 2 TMSs, N- and C-terminal. Mpeg1/Perforin-2 (PRF2)) is a family of pore-forming proteins (PFPs) which can form pores and destroy the cell membrane of invading pathogens (Liu et al. 2022). Ct-Mpeg1 is an important immune molecule of C. tritonis that is involved in the bacterial infection resistance of Vibrio species (Liu et al. 2022).
Example: Mpeg1 of Charonia tritonis (giant triton snail)
Substrates: molecule
Protein: UZP48208.1 - macrophage-expressed protein 1 - Charonia tritonis - 2 TMS

1.C.39.15.1  Torso-like protein, Tsl of 353 aas and containing a MACPF domain. Possible ligand that binds to the torso receptor. Implicated in a receptor tyrosine kinase signaling pathway that specifies differentialtion and terminal cell fate (Martin et al. 1994; Savant-Bhonsale and Montell 1993; Johnson et al. 2013; Mineo et al. 2015).
Example: Tsl of Drosophila melanogaster (Fruit fly)
Substrates: molecule
Protein: tsl (P40689) - Torso-like protein - Drosophila melanogaster (Fruit fly) - Secreted

1.C.39.15.2  Uncharacterized Torso-like protein of 271 aas
Example: Torso-like protein of Daphnia pulex (Water flea)
Substrates: molecule
Protein: E9FWU7 - Putative uncharacterized protein - Daphnia pulex (Water flea) - 1 TMS

1.C.39.16.1  Uncharacterized protein of 784 aas
Example: UP of Penicillium marneffei [Fungi]
Protein: B6Q8L9 - Putative uncharacterized protein - Penicillium marneffei (strain ATCC 18224 / CBS 334.59 / QM 7333)

1.C.39.16.2  Uncharacterized protein of 795 aas
Example: UP of Cladophialophora psammophila
Protein: W9WUS2 - Uncharacterized protein - Cladophialophora psammophila CBS 110553

1.C.39.17.1  The BMP/retinoic acid-inducible neural-specific protein 1, BRINP1 (DBC1, DBCCR1, FAM5A), protein of 761 aas. Inhibits cell proliferation by negative regulation of the G1/S transition and mediates cell death which is not of the classical apoptotic type while regulating expression of components of the plasminogen pathway (Wright et al. 2004; Nishiyama et al. 2001; Louhelainen et al. 2006).
Example: BRINP-1 of Homo sapiens
Substrates: molecule
Protein: BRINP1 (O60477) - BMP/retinoic acid-inducible neural-specific protein 1 - Homo sapiens (Human) - Cytoplasm

1.C.39.17.2  BRINP-2 (BRINP2, FAM5B) of 783 aas. Inhibits neuronal cell proliferation by negative regulation of the cell cycle transition.
Example: BRINP-2 of Homo sapiens
Substrates: molecule
Protein: BRINP2 (Q9C0B6) - BMP/retinoic acid-inducible neural-specific protein 2 - Homo sapiens (Human) - 1 TMS - Secreted